Relations of Homo sapiens VSIG1 in Comparative Toxicogenomics Database, through Pathway Commons
Pathway Commons computed the links between genes from records about chemicals. Many just mean that two genes share a chemical or a treatment in the cited papers.

VSIG1 is affected by 4,4'-sulfonyldiphenol [PMID 30616060]; CGP 52608 [PMID 28238834]; Copper [PMID 20971185]; N(alpha)-methyl-L-tryptophan [PMID 31054353]; N-Nitrosopyrrolidine [PMID 32234424]; O-methyleugenol [PMID 32234424]; aflatoxin B1 [PMID 22100608]; aristolochic acid A [PMID 33212167]; benzo[a]pyrene [PMID 27901495, 32234424]; bisphenol A [PMID 31601247]; butanal [PMID 26079696]; cisplatin [PMID 27392435]; fulvestrant [PMID 31601247]; propanal [PMID 26079696]; silicon dioxide [PMID 25895662]; trichostatin A [PMID 24935251]; valproic acid [PMID 24935251].
VSIG1 is in a complex with RORA.